# c-type lectin domain family 18
KEGG ortholog K22682
Symbol: CLEC18

Genes in model organisms:
* Homo sapiens (human): CLEC18C, CLEC18A, CLEC18B
* Rattus norvegicus (rat): Clec18a
